Caur_3448 - Chloroflexia
Chloroflexia, RegPrecise 3

Biological process: Sugar utilization
Regulator family: LacI
Regulator type: Transcription factor
Regulation mode: repressor
Genomes: Herpetosiphon aurantiacus ATCC 23779 (2 genes); Chloroflexus aggregans DSM 9485 (2 genes); Roseiflexus sp. RS-1 (2 genes); Roseiflexus castenholzii DSM 13941 (2 genes); Chloroflexus sp. Y-400-fl (2 genes)
Most common sites: CTATTTAAACGTTTAAATAG, CTACTTAACCGATTAAGTGG, GTGGTTAATCGGTTAAGTTA, CCGCTTAATCGTTTCACCGC, CCGCTTAATCGTTTCACCAT, CCGCTTAACCGTTTCACCCC

Regulated gene orthologs, most conserved first:
- Caur_3448 (Hypothetical sugar utilization transcriptional regulator , LacI family): 5 of 5 genomes (Haur_0778, Cagg_0275, RoseRS_0524, Rcas_1277, Chy400_3712)
- ggtA (Multiple sugar ABC transporter, ATP-binding protein, orthologs of ggtA-Synechocystis): 5 of 5 genomes (Haur_0777, Cagg_0274, RoseRS_0525, Rcas_1278, Chy400_3713)
